# Transmembrane Emp24 Domain-containing Protein (TMED)
Organism: Homo sapiens
Source: TCDB, family

Members (6):
1. TMED1, TMED10, TMED2, TMED3, TMED7, TMED9